# BCKDK (branched chain keto acid dehydrogenase kinase)

Organism: Homo sapiens
Source: iPTMnet

Substrates (phosphorylation sites) (2):
- ACLY (ATP citrate lyase): S455 (UniProt); PMID 18669648
- BCKDHA (branched chain keto acid dehydrogenase E1 subunit alpha): S337 (SIGNOR); S337 (UniProt); PMID 3947057, 19411760
